microRNA: mmu-miR-24-2-5p
Species: Homo sapiens
Database: miRTarBase
Content: experimentally tested microRNA to target interactions; genes are those of the organism named

Repressed targets with strong evidence (1):
- PRKCA (protein kinase C alpha): Luciferase reporter assay, qRT-PCR, Western blot (site TGGACCGGGACAGCAGTAGGCATGACAGTCACCAGGAAGGACAA); PMID 22911661
